Mechanism of action of GW583340 in sensitive (a) and acquired resistance (b) IBC models
ErbB1/2 tyrosine kinase inhibitor mediates oxidative stress-induced apoptosis in inflammatory breast cancer cells. Katherine M. Aird, et al. Breast Cancer Res Treat. ;132(1):109-119. PMC3734382, Fig. 7

Schematic representation of mechanism of action of GW583340 in sensitive (a) and acquired resistance (b) IBC models. (1) GW583340 binds to and inhibits phosphorylation of ErbB1 and ErbB2 and subsequently decreases p-AKT expression in both sensitive and acquired resistance models [, , ]. However, in sensitive cells, GW583340 treatment causes an acute stress by increasing ROS (3), which in turn can increase AMPK activation (2) []. Both a substantial increase in ROS [] and activation of AMPK [, ] and changes in metabolism [] can independently lead to apoptosis of sensitive cells (4, 5). Treatment of sensitive cells in the presence of a SOD mimic can reverse this ROS-induced apoptosis (6). In contrast, cells with acquired GW583340 resistance have higher antioxidant expression (7) corresponding with no change in ROS accumulation or p-AMPK activation (9) in the presence of GW583340 and cell survival. Modulation of the redox pathway using 2-ME or DETC can sensitize these cells to ROS-generating agents(8)

Automatic matches of the figure's words to Homo sapiens gene names (unchecked): SOD2, PRKAB1, PRKAG2, SOD1, PRKAG1, SOD3, ERBB2, PRKAA1, PRKAA2, EGFR, PRKAG3, PRKAB2
